Reaction: S-Sulfo-L-cysteine + Glutaredoxin <=> L-Cysteine + Sulfite + Glutaredoxin disulfide
KEGG reaction R10409

## Equation
S-Sulfo-L-cysteine + Glutaredoxin <=> L-Cysteine + Sulfite + Glutaredoxin disulfide

## Compounds
  Sulfite (C00094, H2SO3)
  L-Cysteine (C00097, C3H7NO2S)
  S-Sulfo-L-cysteine (C05824, C3H7NO5S2)
  Glutaredoxin (C07292)
  Glutaredoxin disulfide (C07293)

## Substrate-product pairs
  L-Cysteine / S-Sulfo-L-cysteine (RC03147)

## Pathways
  Cysteine and methionine metabolism (map00270)
  Metabolic pathways (map01100)
  Biosynthesis of amino acids (map01230)

## References
  Nakatani T et al. Enhancement of thioredoxin/glutaredoxin-mediated L-cysteine synthesis from S-sulfocysteine increases L-cysteine production in Escherichia coli. Microb Cell Fact 11:62 (2012) PMID:22607201
  Van Laer K et al. NrdH-redoxin of Mycobacterium tuberculosis and Corynebacterium glutamicum dimerizes at high protein concentration and exclusively receives electrons from thioredoxin reductase. J Biol Chem 288:7942-55 (2013) PMID:23362277
